Organism: Escherichia coli K-12 MG1655
Location: Cell inner membrane; Multi-pass membrane protein
General function: Involved in transmembrane transporter activity
Specific function: Uptake of galactose across the boundary membrane with the concomitant transport of protons into the cell (symport system)

## Metabolites
Alpha-D-Galactose; D-Galactose; D-Glucose; Hydrogen (gas); Hydrogen ion

## Gene Ontology
Component: cell part; integral to membrane; intrinsic to membrane; membrane; membrane part
Function: substrate-specific transmembrane transporter activity; transmembrane transporter activity; transporter activity
Process: establishment of localization; transmembrane transport; transport

## References
PMID 9278503, PMID 15919996, PMID 16738553

Protein: Galactose-proton symporter (galP, b2943, UniProt P0AEP1); also called Galactose transporter